# HTR4
Organism: Homo sapiens
Protein name: 5-hydroxytryptamine receptor 4

Ligands in cell-cell communication lists:
TPH1 (Tryptophan 5-hydroxylase 1): listed by CellTalkDB, HPMR (via LIANA), LIANA consensus, LRdb, NicheNet v1, NicheNet v2, OmniPath ligrecextra, iTALK; stimulation; PMID 32196115, 10953292
DDC (Aromatic-L-amino-acid decarboxylase): listed by OmniPath ligrecextra, Pavlicev 2017
GDF1 (Embryonic growth/differentiation factor 1): listed by CellPhoneDB (via LIANA), LIANA consensus
Serotonin: listed by MEBOCOST, MetaLinksDB; metabolite receptor; metabolite activation; metabolite binding; score 990; PMID 30695556
(-)-Morphine: listed by MetaLinksDB; metabolite binding; score 450
2-Arachidonyl Glycerol ether: listed by MetaLinksDB; metabolite binding; score 205
5-HT (made or released through TPH1+SLC18A1): listed by CellPhoneDB v5; Signaling by Serotonin; ligand-receptor
5-HT (made or released through TPH1+SLC18A2): listed by CellPhoneDB v5; Signaling by Serotonin; ligand-receptor
5-HT (made or released through TPH1+SLC6A4): listed by CellPhoneDB v5; Signaling by Serotonin; ligand-receptor
5-HT (made or released through TPH2+SLC18A1): listed by CellPhoneDB v5; Signaling by Serotonin; ligand-receptor
5-HT (made or released through TPH2+SLC18A2): listed by CellPhoneDB v5; Signaling by Serotonin; ligand-receptor
5-HT (made or released through TPH2+SLC6A4): listed by CellPhoneDB v5; Signaling by Serotonin; ligand-receptor
5-HT-DOPA (made or released through DDC): listed by CellChatDB v2; SerotoninDopamin signalling; non-protein signaling
5HT (made or released through TPH1+TPH2+DDC+SLC18A1+SLC18A2): listed by NeuronChatDB; Neurotransmitter
ADCYAP1 (Pituitary adenylate cyclase-activating polypeptide): listed by NicheNet v1; predicted
ADM (Pro-adrenomedullin): listed by NicheNet v1; predicted
ADM2 (Protein ADM2): listed by NicheNet v1; predicted
AVP (Vasopressin-neurophysin 2-copeptin): listed by NicheNet v1; predicted
Acetaldehyde: listed by MetaLinksDB; metabolite binding; score 322
Adenosine: listed by MetaLinksDB; metabolite binding; score 921
Alfentanil: listed by MetaLinksDB; metabolite binding; score 273
Amitriptyline: listed by MetaLinksDB; metabolite binding; score 353
Amoxapine: listed by MetaLinksDB; metabolite binding; score 281
Amphetamine: listed by MetaLinksDB; metabolite binding; score 275
Anandamide: listed by MetaLinksDB; metabolite binding; score 211
CALCA (Calcitonin gene-related peptide 1): listed by NicheNet v1; predicted
CALCB (Calcitonin gene-related peptide 2): listed by NicheNet v1; predicted
CGA (Glycoprotein hormones alpha chain): listed by NicheNet v1; predicted
CRH (Corticotropin-releasing hormone): listed by NicheNet v1; predicted
Carvedilol: listed by MetaLinksDB; metabolite binding; score 360
Chlorpromazine: listed by MetaLinksDB; metabolite binding; score 365
Ciprofloxacin: listed by MetaLinksDB; metabolite binding; score 282
Clenbuterol: listed by MetaLinksDB; metabolite binding; score 276
Cyclohexylamine: listed by MetaLinksDB; metabolite binding; score 307
D-Mannose: listed by MetaLinksDB; metabolite binding; score 322
Desipramine: listed by MetaLinksDB; metabolite binding; score 348
Dopamine: listed by MetaLinksDB; metabolite activation; metabolite binding; score 951; score 952
FSHB (Follitropin subunit beta): listed by NicheNet v1; predicted
GCG (Pro-glucagon): listed by NicheNet v1; predicted
GHRH (Somatoliberin): listed by NicheNet v1; predicted
GIP (Gastric inhibitory polypeptide): listed by NicheNet v1; predicted
Glycine: listed by MetaLinksDB; metabolite binding; score 283
Histamine: listed by MetaLinksDB; metabolite binding; score 944; metabolite activation
IAPP (Islet amyloid polypeptide): listed by NicheNet v1; predicted
INSL3 (Insulin-like 3): listed by NicheNet v1; predicted
LHB (Lutropin subunit beta): listed by NicheNet v1; predicted
NPS (Neuropeptide S): listed by NicheNet v1; predicted
Norepinephrine: listed by MetaLinksDB; metabolite binding; score 939
Nortriptyline: listed by MetaLinksDB; metabolite binding; score 354
Oxymetazoline: listed by MetaLinksDB; metabolite binding; score 270
PA(16:0/16:0): listed by MetaLinksDB; metabolite binding; score 322
PE(16:0/16:0): listed by MetaLinksDB; metabolite binding; score 322
POMC (Pro-opiomelanocortin): listed by NicheNet v1; predicted
PTH (Parathyroid hormone): listed by NicheNet v1; predicted
PTH2 (Tuberoinfundibular peptide of 39 residues): listed by NicheNet v1; predicted
PTHLH (Parathyroid hormone-related protein): listed by NicheNet v1; predicted
Palmitic acid: listed by MetaLinksDB; metabolite binding; score 467; metabolite activation
Polyoxyethylene 40 monostearate: listed by MetaLinksDB; metabolite binding; score 287
Prazosin: listed by MetaLinksDB; metabolite binding; score 469
Prostaglandin E1: listed by MetaLinksDB; metabolite binding; score 271
Prostaglandin E2: listed by MetaLinksDB; metabolite binding; score 928
RLN1 (Prorelaxin H1): listed by NicheNet v1; predicted
RLN2 (Prorelaxin H2): listed by NicheNet v1; predicted
RLN3 (Relaxin-3): listed by NicheNet v1; predicted
Retinal: listed by MetaLinksDB; metabolite binding; score 322
S100A10 (Protein S100-A10): listed by ConnectomeDB2025; inferred from the human pair; PMID 19211900
SCT (Secretin): listed by NicheNet v1; predicted
SLC18A1+TPH1: listed by OmniPath ligrecextra; PMID 23328530
SLC18A1+TPH2: listed by OmniPath ligrecextra; PMID 23328530
SLC18A2+TPH1: listed by OmniPath ligrecextra; PMID 23328530
SLC18A2+TPH2: listed by OmniPath ligrecextra; PMID 23328530
SLC6A4+TPH1: listed by OmniPath ligrecextra; PMID 23328530
SLC6A4+TPH2: listed by OmniPath ligrecextra; PMID 23328530
SerotoninDopamin (made or released through DDC): listed by CellPhoneDB v5; Signaling by Serotonin/Dopamine; ligand-receptor
TPH1+SLC18A1: listed by CellChatDB v2; 5-HT signalling; non-protein signaling; PMID 23328530
TPH1+SLC18A2: listed by CellChatDB v2; 5-HT signalling; non-protein signaling; PMID 23328530
TPH1+SLC6A4: listed by CellChatDB v2; 5-HT signalling; non-protein signaling; PMID 23328530
TPH2+SLC18A1: listed by CellChatDB v2; 5-HT signalling; non-protein signaling; PMID 23328530
TPH2+SLC18A2: listed by CellChatDB v2; 5-HT signalling; non-protein signaling; PMID 23328530
TPH2+SLC6A4: listed by CellChatDB v2; 5-HT signalling; non-protein signaling; PMID 23328530
TSHB (Thyrotropin subunit beta): listed by NicheNet v1; predicted
Tamsulosin: listed by MetaLinksDB; metabolite binding; score 325
Thioproperazine: listed by MetaLinksDB; metabolite binding; score 275
Thymidine: listed by MetaLinksDB; metabolite binding; score 205
Trazodone: listed by MetaLinksDB; metabolite binding; score 267
Trehalose: listed by MetaLinksDB; metabolite binding; score 383
VIP (VIP peptides): listed by NicheNet v1; predicted
Valsartan: listed by MetaLinksDB; metabolite binding; score 417; metabolite activation
beta-Ionone: listed by MetaLinksDB; metabolite binding; score 322